Tacrine
Dugesia japonica, Comparative Toxicogenomics Database, MeSH D013619

Effects on cell and tissue processes:
- Tacrine results in decreased cholinesterase activity, in Body Regions (PMID 36173421)
